Transcription factor: UHRF1 (ubiquitin like with PHD and ring finger domains 1)
Species: Homo sapiens
Database: OmniPath curated transcription factor targets

Targets, with the resources that list them (5):
- ABCB1 (ATP binding cassette subfamily B member 1): TRRUST; PMID 20037778
- PPARG (peroxisome proliferator activated receptor gamma): TRRUST; PMID 22286757
- RB1 (RB transcriptional corepressor 1): HTRIdb, TRRUST; PMID 16007129
- TOP2A (DNA topoisomerase II alpha): TRRUST; PMID 10646863
- VEGFA (vascular endothelial growth factor A): TRRUST; PMID 17934516
